A KEGG ortholog group

The ortholog described above: membrane ancheor protein
KEGG ortholog K21565
Symbol: cprB
